Category: IGH
Organism: Homo sapiens
Source: CancerGeneCensus, translocation partner

Members (14):
- BCL10, BCL11A, BCL2, BCL3, CCND3, DDX6, FCRL4, IRF4, MAF, MAFB, MUC1, NFKB2, NSD2, PAFAH1B2